AIM44 (SGD:S000006079)
GO-CAM causal activity model. Organism: Saccharomyces cerevisiae S288C.

Annotated activities:
- AIM44 acts in regulation of protein localization to cell division site (input CDC42) [mutant phenotype: PMID 23468594]
- AIM44 acts in secondary cell septum biogenesis [genetic interaction: PMID 23468594]
- AIM44 acts in protein localization to cell division site after cytokinesis (input NBA1) [mutant phenotype: PMID 25416945]
- AIM44 acts in positive regulation of mitotic actomyosin contractile ring contraction [mutant phenotype: PMID 24451263]
- AIM44 acts in maintenance of protein location (occurs in cellular bud neck) [mutant phenotype: PMID 23468594]
- AIM44 has no recorded molecular function [no data found: GO_REF:0000015]
- AIM44 acts in protein localization to cell division site after cytokinesis (input NIS1) [mutant phenotype: PMID 25416945]
Other statements:
- AIM44 (located in cell division site) [direct assay: PMID 25416945]
- AIM44 (located in cellular bud neck septin collar) [direct assay: PMID 30341817]
- AIM44 (located in cellular bud neck split septin rings) [direct assay: PMID 30341817]
- AIM44 (located in cellular bud neck) [direct assay: PMID 24451263]
- AIM44 (located in cellular bud tip) [high throughput direct assay: PMID 22842922]
- AIM44 (located in nuclear inner membrane) [mutant phenotype: PMID 30341817]
- AIM44 (located in plasma membrane) [mutant phenotype: PMID 30341817]